Hashimoto thyroiditis
KEGG disease H00081
Category: Immune system disease

Hashimoto thyroiditis (HT) is a common form of chronic autoimmune thyroid disease (AITD), and is characterized by an inflammatory infiltrate of immunocytes that replace the parenchyma and induce thyroid enlargement, which eventually leads to gland fibrosis. Progressive thyrocyte depletion results in impaired thyroid hormone production and clinical hypothyroidism, a condition that involves a marked reduction of metabolic activity in various cells and tissues. AITDs are regarded as polygenic disorders resulting from the combination of a genetic predisposition in conjunction with an environmental trigger. Two main approaches have been employed to locate susceptibility loci for AITD, namely case control candidate gene studies and genome-wide linkage screens. Case control candidate gene studies have been employed to investigate numerous genes for association with AITD, but to date, only the human leucocyte region (HLA) on chromosome 6p21 and the cytotoxic T lymphocyte associated 4 (CTLA-4) gene on chromosome 2q33 have been consistently shown to be associated with disease.

[Genes]
- CTLA4 (cytotoxic T-lymphocyte associated protein 4)

[Pathways]
- Antigen processing and presentation (hsa04612)
- T cell receptor signaling pathway (hsa04660)

[Networks]
- TCR/BCR signaling (nt06537)

[Drugs]
- Levothyroxine sodium
- Liothyronine sodium
- Thyroid (Hashimoto's)

[Classification]
- Human diseases in ICD-11 classification > 05 Endocrine, nutritional or metabolic diseases > Endocrine diseases > Disorders of the thyroid gland or thyroid hormones system > 5A03  Thyroiditis
- Pathway-based classification of diseases > Immune system > nt06537  TCR/BCR signaling

[Comment]
- Autoantigens:
- Thyroidperoxidase (TPO) [HSA:7173]
- Thyroglobulin (Tg) [HSA:7038]
- Na+/ I- symporter (NIS) [HSA:6528]

[Cross-references]
- ICD-11: 5A03.20
- ICD-10: E06.3
- MeSH: D050031
- OMIM: 140300

[References]
- Stassi G and De Maria R. Autoimmune thyroid disease: new models of cell death in autoimmunity. Nat Rev Immunol 2:195-204 (2002) doi:10.1038/nri750
- Fountoulakis S and Tsatsoulis A. On the pathogenesis of autoimmune thyroid disease: a unifying hypothesis. Clin Endocrinol (Oxf) 60:397-409 (2004) PMID:15049952 [gene, env_factor]
- Simmonds MJ and Gough SC. Unravelling the genetic complexity of autoimmune thyroid disease: HLA, CTLA-4 and beyond. Clin Exp Immunol 136:1-10 (2004) doi:10.1111/j.1365-2249.2004.02424.x
- Chistiakov DA. Immunogenetics of Hashimoto's thyroiditis. J Autoimmune Dis 2:1 (2005) PMID:15762980 [gene, env_factor, marker]
- Ai J et al. Autoimmune thyroid diseases: etiology, pathogenesis, and dermatologic manifestations. J Am Acad Dermatol 48:641-59; quiz 660-2 (2003) PMID:12734493 [gene, env_factor, marker, autoantigen]
- Prummel MF et al. The environment and autoimmune thyroid diseases. Eur J Endocrinol 150:605-18 (2004) PMID:15132715 [env_factor]
- Reid JR and Wheeler SF. Hyperthyroidism: diagnosis and treatment. Am Fam Physician 72:623-30 (2005) PMID:16127951 [drug]
- Ruwhof C and Drexhage HA. Iodine and thyroid autoimmune disease in animal models. Thyroid 11:427-36 (2001) PMID:11396701 [autoantigen]
- Scofield RH. Autoantibodies as predictors of disease. Lancet 363:1544-6 (2004) PMID:15135604 [autoantigen]
